Potential mechanisms involved in T helper type 17 (Th17) differentiation under T‐bet over‐expression conditions
T‐bet over‐expression regulates aryl hydrocarbon receptor‐mediated T helper type 17 differentiation through an interferon (IFN)γ‐independent pathway. M. Yokosawa, et al. Clin Exp Immunol. 2017 Apr;188(1):22-35. PMC5343350, F7

Schematic diagram of potential mechanisms involved in T helper type 17 (Th17) differentiation under T‐bet over‐expression conditions. (a) Interferon (IFN)‐γ‐dependent T‐bet suppression of Th17 differentiation. IFN‐γ signal transducer and activation of transcription‐1 (STAT‐1) signalling induces suppressor of cytokine signaling 3 (SOCS3) expression, inhibition of IL‐6/STAT‐3 and retinoic acid‐related orphan receptor (RORγt) expression, resulting in suppression of interleukin (IL)−17 production. (b) IFN‐γ‐independent T‐bet suppression of Th‐17 differentiation. T‐bet over‐expression regulates various transcription factors [RORγt, runt‐related transcription factor 1 (Runx‐1), I kappa B zeta (IκBζ), IFN regulatory factor 4 (IRF4) and aryl hydrocarbon receptor (AHR)], resulting in suppression of IL‐17 production. Our findings particularly support the possibility that the regulatory mechanism of Th17 differentiation might be due to the suppression of AHR.

Candidate Homo sapiens genes, from OCR of the figure and alias matching: IFNG, RUNX1, AHR, IRF4
